Genetic defects in the sphingolipid degradation pathway and their effects on microglia in neurodegenerative disease
Genetic defects in the sphingolipid degradation pathway and their effects on microglia in neurodegenerative disease. Maria L. Allende, et al. Cell Signal. ;78:109879-109879. PMC7775721, F2

The sphingolipid degradation pathway and microglia in neurodegenerative disease. Microglia function during both development and homeostasis to eliminate dying neurons, prune neuronal synapses, and clear myelin debris. To accomplish these functions, sphingolipid-rich membranes are acquired from exogenous sources through the lipid-sensing receptor TREM2 and then undergo lysosomal degradation within microglia. During aging and the diseases indicated, these microglial processes are accelerated. Gene mutations in the sphingolipid degradation pathway genes reduce catabolic capacity and lead to lysosomal storage of sphingolipids, causing intrinsic microglial defects (such as a dysfunctional endosome-lysosome system), as well as compromising homeostatic functions and inducing a pro-inflammatory phenotype that promotes neurodegeneration.

Text mining of the figure suggests these Homo sapiens genes: GLB1, ASAH1, HEXA, GALC, SMPD1, HEXB, GBA1, ARSA, TREM2
Text mining of the figure suggests these Mus musculus genes: Glb1, Asah1, Hexa, Galc, Smpd1, Hexb, Gba1, Arsa, Trem2
